A human gene variant entry

[Variations]
- mutations; OmimVar: 615585

[Networks]
- Neuroactive ligand signaling (nt06544)

[Diseases]
- Foveal hypoplasia (H01256)

The variant described above: SLC38A8 mutation
KEGG variant 146167v1, Homo sapiens
Type: Loss of function
Gene: SLC38A8  solute carrier family 38 member 8

[References]
- Poulter JA et al. Recessive mutations in SLC38A8 cause foveal hypoplasia and optic nerve misrouting without albinism. Am J Hum Genet 93:1143-50 (2013) doi:10.1016/j.ajhg.2013.11.002
